2-carboxyl-cerotoyl-pks13 (cpd21913) in ModelSEED biochemistry

formula C27H50O3R, charge -1; SMILES *C(=O)C(CCCCCCCCCCCCCCCCCCCCCCCC)C(=O)[O-]

MetaCyc 2-carboxyl-cerotoyl-pks13

Formed in:
- H+ + CPD1G-124 + 2-carboxyl-cerotoyl-CoA <=> CoA + AMP + 2-carboxyl-cerotoyl-pks13 + alpha-meroacyl-pks13 (rxn26579, EC 2.1.1.-)
- CPD1G-252 + 2-carboxyl-cerotoyl-CoA <=> CoA + AMP + 2-carboxyl-cerotoyl-pks13 + trans-methoxy-meroacyl-pks13 (rxn26614, EC 2.1.1.-)
- H+ + 2-carboxyl-cerotoyl-CoA + CPD1G-360 <=> CoA + AMP + 2-carboxyl-cerotoyl-pks13 + cis-keto-meroacyl-pks13 (rxn26615, EC 2.1.1.-)
- 2-carboxyl-cerotoyl-CoA + CPD1G-408 <=> CoA + AMP + 2-carboxyl-cerotoyl-pks13 + trans-keto-meroacyl-pks13 (rxn26616, EC 2.1.1.-)
- H+ + CPD1G-204 + 2-carboxyl-cerotoyl-CoA <=> CoA + AMP + 2-carboxyl-cerotoyl-pks13 + cis-methoxy-meroacyl-pks13 (rxn26725, EC 2.1.1.-)
Consumed in:
- 2-carboxyl-cerotoyl-pks13 + alpha-meroacyl-pks13-ks <=> CO2 + 3-oxo-C78-alpha-mycolate-pks13 (rxn26714, EC 2.1.1.-)
- 2-carboxyl-cerotoyl-pks13 + cis-methoxy-meroacyl-pks13-ks <=> CO2 + 3-oxo-C85-cis-methoxy-mycolate-pks13 (rxn26715, EC 2.1.1.-)
- 2-carboxyl-cerotoyl-pks13 + trans-methoxy-meroacyl-pks13-ks <=> CO2 + 3-oxo-C86-trans-methoxy-mycolate-pks13 (rxn26716, EC 2.1.1.-)
- 2-carboxyl-cerotoyl-pks13 + cis-keto-meroacyl-pks13-ks <=> CO2 + 3-oxo-C86-cis-keto-mycolate-pks13 (rxn26718, EC 2.1.1.-)
- 2-carboxyl-cerotoyl-pks13 + trans-keto-meroacyl-pks13-ks <=> CO2 + 3-oxo-C87-trans-keto-mycolate-pks13 (rxn26719, EC 2.1.1.-)